iLJ478: Intracellular source/sink
Organism: Thermotoga maritima MSB8
5 reactions.

Boundary reactions, cytosol, both ways: 5-Methylthioadenosine; Apoprotein; Glycolaldehyde; Adenosine 3',5'-bisphosphate; 4-Hydroxy-benzyl alcohol.